Histone H2A type 1-D (gene HIST1H2AD, UniProt P20671, HMDBP01939, locus 6p21.3); also called Histone H2A.3, Histone H2A/g

Organism: Homo sapiens
Location: Nucleus; Chromosome
General function: Involved in DNA binding
Specific function: Core component of nucleosome. Nucleosomes wrap and compact DNA into chromatin, limiting DNA accessibility to the cellular machineries which require DNA as a template. Histones thereby play a central role in transcription regulation, DNA repair, DNA replication and chromosomal stability. DNA accessibility is regulated via a complex set of post-translational modifications of histones, also called histone code, and nucleosome remodeling
Domains: Histone (PF00125)

Associated metabolites
Calcium

Gene Ontology
Component: nucleosome; intracellular membrane-bounded organelle; protein-dna complex; nucleus; membrane-bounded organelle; organelle; macromolecular complex
Function: binding; dna binding; nucleic acid binding
Process: cellular component organization at cellular level; nucleosome organization; cellular process; organelle organization; chromosome organization; chromatin organization; nucleosome assembly

References
PMID 14574404, PMID 15489334, PMID 19203578, PMID 15010469, PMID 18001824, PMID 18001825, PMID 19203579, PMID 12408966, PMID 9119399, PMID 15078818, PMID 15386022, PMID 15823041, PMID 16359901, PMID 16702407, PMID 16457589, PMID 16319397, PMID 2587222